MNXR193241: reaction in the MetaNetX namespace

Reaction: atrochrysone carboxylate (MNXM1114843) + H(+) (MNXM1) + a holo acp domain within a [polyketide synthase] (MNXM3339) = [pks]-atrochrysone thioester (MNXM1134086) + H2O (WATER)
Mass and charge balanced.
Compounds:
- atrochrysone carboxylate (MNXM1114843; chebi:149713), C16H13O7, charge -1, SMILES CC1(O)CC2=C(C(=O)C1C(=O)[O-])C(O)=C1C(O)=CC(O)=CC1=C2
- H(+) (MNXM1; mnx:PROTON), H, charge 1, SMILES [H+]
- a holo acp domain within a [polyketide synthase] (MNXM3339; metacycM:Polyketide-ACP-Proteins), C14H25N3O8PS*2, charge -1, SMILES [*]N[C@@H](COP(=O)([O-])OCC(C)(C)[C@@H](O)C(=O)NCCC(=O)NCCS)C([*])=O
- [pks]-atrochrysone thioester (MNXM1134086; metacycM:CPD-23477), C30H37N3O14PS*2, charge -1, SMILES [*]N[C@@H](COP(=O)([O-])OCC(C)(C)[C@@H](O)C(=O)NCCC(=O)NCCSC(=O)C1C(=O)C2=C(C=C3C=C(O)C=C(O)C3=C2O)CC1(C)O)C([*])=O
- H2O (WATER; mnx:WATER), H2O, charge 0, SMILES [H]O[H]

The same reaction in each source database:
- MetaCyc RXN-21592: [pks]-atrochrysone thioester + H2O => atrochrysone carboxylate + a holo acp domain within a [polyketide synthase] + H+
